MNXR199550: reaction in the MetaNetX namespace

Reaction: N-(1-deoxy-D-fructos-1-yl)-6-aminohexanoate + O2 = (6E)-6-{[(3S,4R,5R)-3,4,5,6-tetrahydroxy-2-oxohexyl]imino}hexanoate + H(+) + H2O2
Mass and charge balanced.
Compounds:
- N-(1-deoxy-D-fructos-1-yl)-6-aminohexanoate (MNXM1559594; metacycM:CPD-25251), C12H23NO7, charge 0, SMILES O=C([O-])CCCCC[NH2+]CC(=O)[C@@H](O)[C@H](O)[C@H](O)CO
- O2 (MNXM735438; chebi:15379), O2, charge 0, SMILES O=O
- (6E)-6-{[(3S,4R,5R)-3,4,5,6-tetrahydroxy-2-oxohexyl]imino}hexanoate (MNXM1559596; metacycM:CPD-25255), C12H20NO7, charge -1, SMILES O=C([O-])CCCC/C=N/CC(=O)[C@@H](O)[C@H](O)[C@H](O)CO
- H(+) (MNXM1; mnx:PROTON), H, charge 1, SMILES [H+]
- H2O2 (MNXM732620; chebi:16240), H2O2, charge 0, SMILES [H]OO[H]

The same reaction in each source database:
- MetaCyc RXN-22800: N-(1-deoxy-D-fructos-1-yl)-6-aminohexanoate + dioxygen => (6E)-6-{[(3S,4R,5R)-3,4,5,6-tetrahydroxy-2-oxohexyl]imino}hexanoate + hydrogen peroxide + H+
